epothilone synthetase B
KEGG ortholog K16395
Symbol: epoB

Pathways:
  Type I polyketide structures (map01052)

Functional classification:
  KEGG Orthology (KO) > Brite Hierarchies > Protein families: metabolism > Polyketide biosynthesis proteins
  Polyketide biosynthesis proteins > Polyketide synthase (PKS) > PKS-NRPS hybrid > Bacterial type (modular) > Epothilone synthetase

References:
  Julien B et al. Isolation and characterization of the epothilone biosynthetic gene cluster from Sorangium cellulosum. Gene 249:153-60 (2000) PMID:10831849
